Data on one enzyme class from the literature (BRENDA) (part 4 of 4)
Reaction: 2 acetyl-CoA = CoA + acetoacetyl-CoA

Srirangan, K.; Liu, X.; Tran, T.T.; Charles, T.C.; Moo-Young, M.; Chou, C.P. Engineering of Escherichia coli for direct and modulated biosynthesis of poly(3-hydroxybutyrate-co-3-hydroxyvalerate) copolymer using unrelated carbon sources (2016), Sci. Rep., 6, 36470 .
Organisms: Cupriavidus necator, Cupriavidus necator ATCC 17699
Application: synthesis (engineering of Escherichia coli for direct and modulated biosynthesis of poly(3-hydroxybutyrate-co-3-hydroxyvalerate) copolymer. An Escherichia coli strain with an activated sleeping beauty mutase (Sbm) operon is used to generate propionyl-CoA as a precursor. Two acetyl-CoA moieties or acetyl-CoA and propionyl-CoA are condensed to form acetoacetyl-CoA and 3-ketovaleryl-CoA, respectively, by functional expression of beta-ketothiolases from Cupriavidus necator (i.e. PhaA and BktB). The resulting thioester intermediates are channeled into the polyhydroxyalkanoate biosynthetic pathway through functional expression of acetoacetyl-CoA reductase (PhaB) for thioester reduction and PHA synthase (PhaC) for subsequent polymerization. High-level poly(3-hydroxybutyrate-co-3-hydroxyvalerate) copolymer production ranging from 3 to 19 mol%, can be achieved) [Cupriavidus necator]

Enzyme: EC 2.3.1.9: acetyl-CoA C-acetyltransferase.
Srirangan 2016, Protein: phaA (P14611) [Cupriavidus necator, Cupriavidus necator ATCC 17699]
Srirangan 2016, Names used: phaA [Cupriavidus necator]